RHEA:37007: (8Z,11Z,14Z,17Z)-eicosatetraenoyl-CoA + malonyl-CoA + H(+) = 3-oxo-(10Z,13Z,16Z,19Z)-docosatetraenoyl-CoA + CO2 + CoA

Left side:
- (8Z,11Z,14Z,17Z)-eicosatetraenoyl-CoA [(8Z,11Z,14Z,17Z)-icosatetraenoyl-CoA(4−)]: CHEBI:74265; formula C41H62N7O17P3S, charge -4; SMILES CC/C=C\C/C=C\C/C=C\C/C=C\CCCCCCC(=O)SCCNC(=O)CCNC(=O)[C@H](O)C(C)(C)COP(=O)([O-])OP(=O)([O-])OC[C@H]1O[C@@H](n2cnc3c(N)ncnc32)[C@H](O)[C@@H]1OP(=O)([O-])[O-]
- malonyl-CoA [malonyl-CoA(5−)]: CHEBI:57384; formula C24H33N7O19P3S, charge -5; SMILES CC(C)(COP(=O)([O-])OP(=O)([O-])OC[C@H]1O[C@@H](n2cnc3c(N)ncnc32)[C@H](O)[C@@H]1OP(=O)([O-])[O-])[C@@H](O)C(=O)NCCC(=O)NCCSC(=O)CC(=O)[O-]
- H(+) [hydron]: CHEBI:15378; formula H, charge 1; SMILES [H+]
Right side:
- 3-oxo-(10Z,13Z,16Z,19Z)-docosatetraenoyl-CoA [(10Z,13Z,16Z,19Z)-3-oxodocosatetraenoyl-CoA(4−)]: CHEBI:74334; formula C43H64N7O18P3S, charge -4; SMILES CC/C=C\C/C=C\C/C=C\C/C=C\CCCCCCC(=O)CC(=O)SCCNC(=O)CCNC(=O)[C@H](O)C(C)(C)COP(=O)([O-])OP(=O)([O-])OC[C@H]1O[C@@H](n2cnc3c(N)ncnc32)[C@H](O)[C@@H]1OP(=O)([O-])[O-]
- CO2 [carbon dioxide]: CHEBI:16526; formula CO2, charge 0; SMILES O=C=O
- CoA [coenzyme A(4−)]: CHEBI:57287; formula C21H32N7O16P3S, charge -4; SMILES CC(C)(COP(=O)([O-])OP(=O)([O-])OC[C@H]1O[C@@H](n2cnc3c(N)ncnc32)[C@H](O)[C@@H]1OP(=O)([O-])[O-])[C@@H](O)C(=O)NCCC(=O)NCCS
Reaction SMILES (left to right): CC/C=C\C/C=C\C/C=C\C/C=C\CCCCCCC(=O)SCCNC(=O)CCNC(=O)[C@H](O)C(C)(C)COP(=O)([O-])OP(=O)([O-])OC[C@H]1O[C@@H](N2C=NC3=C2N=CN=C3N)[C@H](O)[C@@H]1OP(=O)([O-])[O-].CC(C)(COP(=O)([O-])OP(=O)([O-])OC[C@H]1O[C@@H](N2C=NC3=C2N=CN=C3N)[C@H](O)[C@@H]1OP(=O)([O-])[O-])[C@@H](O)C(=O)NCCC(=O)NCCSC(=O)CC(=O)[O-].[H+]>>CC/C=C\C/C=C\C/C=C\C/C=C\CCCCCCC(=O)CC(=O)SCCNC(=O)CCNC(=O)[C@H](O)C(C)(C)COP(=O)([O-])OP(=O)([O-])OC[C@H]1O[C@@H](N2C=NC3=C2N=CN=C3N)[C@H](O)[C@@H]1OP(=O)([O-])[O-].O=C=O.CC(C)(COP(=O)([O-])OP(=O)([O-])OC[C@H]1O[C@@H](N2C=NC3=C2N=CN=C3N)[C@H](O)[C@@H]1OP(=O)([O-])[O-])[C@@H](O)C(=O)NCCC(=O)NCCS
Status: approved, chemically balanced.
Specific form of: a long-chain fatty acyl-CoA + malonyl-CoA + H(+) = a long-chain 3-oxo-fatty acyl-CoA + CO2 + CoA (RHEA:87635)

Literature: PMID:11734209
